# FOXO1 (forkhead box O1)

Organism: Homo sapiens
Source: HTRIdb
Content: experimentally verified transcription factor binding to human genes, grouped by technique and paper

Chromatin Immunoprecipitation, PMID 19727442 (1):
- PRL (prolactin)

Electrophoretic Mobility Shift Assay, PMID 10385407 (2):
- PCK2 (phosphoenolpyruvate carboxykinase 2, mitochondrial)
- IGFBP1 (insulin like growth factor binding protein 1)
